SCH 23390 (part 1 of 2)
Rattus norvegicus, Comparative Toxicogenomics Database, MeSH C534628

SCH 23390 results in decreased expression of mRNA:
- Adamts9, Ankrd44, Arc, Atf3, B3galt4, C10h16orf89, C15h8orf58, C1qtnf7, Chrnb1, Chtf18, Clvs2, Col3a1, Cwc25, Dmkn, Egr2, Egr4, Drc4, Gem, Gpr150, Gtsf2, Hcrt, Hrc, Hsf2bp, Impg1, Kif15, Klf5, Krt7, Lgals9, Ltbp1, Lurap1, Lyrm9, Mcm8, Mylk, Ndst3, Neurl2, Padi6, Pemt, Pitx3, Pycard, Rbm43, Rhbdf1, Rnf225, S100a11, Sfrp2, Six4, Slc16a11, Slc22a13, Slc66a1, Slc6a13, Spaca9, Tas1r1, Tmem18, Zfp287 (PMID 19564919)
- Fos (PMID 12807422)

SCH 23390 results in increased expression of mRNA:
- Arl5b, Cdkn1a, Chrne, Cnot6l, Crh, Cryab, Dok3, Dusp14, Efnb1, Errfi1, Fmo2, Ftcd, Gpr65, H4c8, Il1a, Iqcf1, Irs3, Jaml, Klhl15, L3mbtl1, Nab2, Nr4a2, Nup210l, Or14j3d, Or1o11c, Oxgr1, P4ha2, Pdk4, Pik3r6, Pkp2, Prkx, Prok2, Rasd1, Rims2, Sgk1, Smad3, Steap1, Sv2c, Syt2, Tmem252, Tmtc3, Uba2, Uspl1, Ybx1, Zfp949 (PMID 19564919)
- Rgs4 (PMID 16539683)

SCH 23390 affects the expression of mRNA:
- Avp, Bhmt2, Cep104, Mastl, Nfatc3, Nkx2-6, Oxt, Pard6g, Pcsk1, Pmch, Prg4, Rgs1, Rtp1, Stra6 (PMID 19564919)

SCH 23390 results in increased expression of protein:
- Fadd (PMID 18580876)
- Npy (PMID 7644023)

SCH 23390 binds to protein:
- Drd1 (PMID 10785418)

SCH 23390 results in decreased activity of protein:
- Drd1 (PMID 2213551)

SCH 23390 affects the expression of protein:
- Rgs4 (PMID 16539683)

SCH 23390 affects the secretion of protein:
- Sst (PMID 17961553)

Interactions in context:
- [Methamphetamine co-treated with SCH 23390] results in decreased expression of ABCC6 mRNA (PMID 19564919)
- [Methamphetamine co-treated with SCH 23390] results in decreased expression of ABCD4 mRNA (PMID 19564919)
- [Methamphetamine co-treated with SCH 23390] results in decreased expression of ABCG2 mRNA (PMID 19564919)
- [Methamphetamine co-treated with SCH 23390] affects the expression of ABRA mRNA (PMID 19564919)
- [Methamphetamine co-treated with SCH 23390] results in decreased expression of ACOT1 mRNA (PMID 19564919)
- [Methamphetamine co-treated with SCH 23390] results in increased expression of ADAMTS9 mRNA (PMID 19564919)
- [Methamphetamine co-treated with SCH 23390] results in increased expression of AHSA2 mRNA (PMID 19564919)
- SCH 23390 inhibits the reaction [Methamphetamine results in increased expression of AHSA2 mRNA] (PMID 19564919)
- [Methamphetamine co-treated with SCH 23390] results in decreased expression of ALG1 mRNA (PMID 19564919)
- [Methamphetamine co-treated with SCH 23390] results in decreased expression of ANKRD44 mRNA (PMID 19564919)
- [Methamphetamine co-treated with SCH 23390] results in decreased expression of APLNR mRNA (PMID 19564919)
- [Methamphetamine co-treated with SCH 23390] results in increased expression of APOLD1 mRNA (PMID 19564919)
- SCH 23390 inhibits the reaction [Methamphetamine results in increased expression of ARC mRNA] (PMID 11085305)
- [Methamphetamine co-treated with SCH 23390] results in increased expression of ARL5B mRNA (PMID 19564919)
- [Methamphetamine co-treated with SCH 23390] results in increased expression of ATF3 mRNA (PMID 19564919)
- SCH 23390 inhibits the reaction [Methamphetamine results in increased expression of ATF3 mRNA] (PMID 19564919)
- SCH 23390 inhibits the reaction [Methamphetamine results in increased expression of ATF4 mRNA] (PMID 19564919)
- SCH 23390 inhibits the reaction [Methamphetamine results in increased expression of ATF4 protein] (PMID 19564919)
- [Methamphetamine co-treated with SCH 23390] affects the expression of AVP mRNA (PMID 19564919)
- [Methamphetamine co-treated with SCH 23390] results in decreased expression of B3GALT4 mRNA (PMID 19564919)
- SCH 23390 inhibits the reaction [Cocaine results in increased phosphorylation of BCL2 protein] (PMID 19879923)
- [Methamphetamine co-treated with SCH 23390] results in increased expression of BCL2L15 mRNA (PMID 19564919)
- [Methamphetamine co-treated with SCH 23390] results in increased expression of BCL6 mRNA (PMID 19564919)
- [Methamphetamine co-treated with SCH 23390] affects the expression of BHMT2 mRNA (PMID 19564919)
- [Methamphetamine co-treated with SCH 23390] results in decreased expression of C10H16ORF89 mRNA (PMID 19564919)
- [Methamphetamine co-treated with SCH 23390] results in decreased expression of C15H8ORF58 mRNA (PMID 19564919)
- [Methamphetamine co-treated with SCH 23390] results in decreased expression of C1QTNF7 mRNA (PMID 19564919)
- [Methamphetamine co-treated with SCH 23390] results in decreased expression of C5H1ORF210 mRNA (PMID 19564919)
- SCH 23390 inhibits the reaction [Dextroamphetamine results in increased expression of CALCA protein] (PMID 11398184)
- SCH 23390 inhibits the reaction [SK&F 83959 promotes the reaction [CAMK2A protein binds to DRD3 protein]] (PMID 19217379)
- [Methamphetamine co-treated with SCH 23390] results in decreased expression of CAR4 mRNA (PMID 19564919)
- [Methamphetamine co-treated with SCH 23390] results in decreased expression of CC2D1B mRNA (PMID 19564919)
- [Methamphetamine co-treated with SCH 23390] results in increased expression of CCDC117 mRNA (PMID 19564919)
- [Methamphetamine co-treated with SCH 23390] results in increased expression of CCN1 mRNA (PMID 19564919)
- [Methamphetamine co-treated with SCH 23390] results in decreased expression of CCR5 mRNA (PMID 19564919)
- [Methamphetamine co-treated with SCH 23390] results in increased expression of CDKN1A mRNA (PMID 19564919)
- [Methamphetamine co-treated with SCH 23390] results in increased expression of CEBPB mRNA (PMID 19564919)
- [Methamphetamine co-treated with SCH 23390] results in decreased expression of CEP104 mRNA (PMID 19564919)
- [Methamphetamine co-treated with SCH 23390] results in increased expression of CHORDC1 mRNA (PMID 19564919)
- [Methamphetamine co-treated with SCH 23390] results in increased expression of CHRNE mRNA (PMID 19564919)
- [Methamphetamine co-treated with SCH 23390] results in decreased expression of CHTF18 mRNA (PMID 19564919)
- [Methamphetamine co-treated with SCH 23390] results in decreased expression of CITED4 mRNA (PMID 19564919)
- [Methamphetamine co-treated with SCH 23390] results in increased expression of CLVS2 mRNA (PMID 19564919)
- [Methamphetamine co-treated with SCH 23390] results in increased expression of CNOT6L mRNA (PMID 19564919)
- [Methamphetamine co-treated with SCH 23390] results in increased expression of COQ10B mRNA (PMID 19564919)
- SCH 23390 inhibits the reaction [[2,3,4,5-Tetrahydro-7,8-dihydroxy-1-phenyl-1H-3-benzazepine binds to and results in increased activity of DRD1 protein] which results in increased phosphorylation of CREB1 protein] (PMID 14622123)
- SCH 23390 inhibits the reaction [[Dopamine binds to and results in increased activity of DRD1 protein] which results in increased phosphorylation of CREB1 protein] (PMID 14622123)
- SCH 23390 inhibits the reaction [[SK&F 82958 binds to and results in increased activity of DRD1 protein] which results in increased phosphorylation of CREB1 protein] (PMID 14622123)
- [Methamphetamine co-treated with SCH 23390] results in increased expression of CREM mRNA (PMID 19564919)
- [Methamphetamine co-treated with SCH 23390] results in increased expression of CRH mRNA (PMID 19564919)
- SCH 23390 affects the reaction [Cocaine affects the expression of CRH mRNA] (PMID 11597771)
- [Methamphetamine co-treated with SCH 23390] results in decreased expression of CRISPLD1 mRNA (PMID 19564919)
- [Methamphetamine co-treated with SCH 23390] results in increased expression of CRYAB mRNA (PMID 19564919)
- SCH 23390 inhibits the reaction [Methamphetamine results in increased expression of CRYAB mRNA] (PMID 19564919)
- [Methamphetamine co-treated with SCH 23390] results in decreased expression of CSRP2 mRNA (PMID 19564919)
- [Methamphetamine co-treated with SCH 23390] results in decreased expression of CYP2J10 mRNA (PMID 19564919)
- [Methamphetamine co-treated with SCH 23390] results in decreased expression of CYYR1 mRNA (PMID 19564919)
- SCH 23390 inhibits the reaction [Methamphetamine results in increased expression of DAD1 mRNA] (PMID 19564919)
- [Methamphetamine co-treated with SCH 23390] results in increased expression of DDIT3 mRNA (PMID 19564919)
- SCH 23390 inhibits the reaction [Methamphetamine results in increased expression of DDIT3 mRNA] (PMID 19564919)
- [Methamphetamine co-treated with SCH 23390] results in increased expression of DDIT4 mRNA (PMID 19564919)
- [Methamphetamine co-treated with SCH 23390] results in decreased expression of DNAH1 mRNA (PMID 19564919)
- [Methamphetamine co-treated with SCH 23390] results in increased expression of DNAJA1 mRNA (PMID 19564919)
- SCH 23390 inhibits the reaction [Methamphetamine results in increased expression of DNAJA1 mRNA] (PMID 19564919)
- [Methamphetamine co-treated with SCH 23390] results in increased expression of DNAJB1 mRNA (PMID 19564919)
- SCH 23390 inhibits the reaction [Methamphetamine results in increased expression of DNAJB1 mRNA] (PMID 19564919)
- [Methamphetamine co-treated with SCH 23390] results in increased expression of DNAJB4 mRNA (PMID 19564919)
- SCH 23390 inhibits the reaction [Methamphetamine results in increased expression of DNAJB5 mRNA] (PMID 19564919)
- SCH 23390 inhibits the reaction [Methamphetamine results in increased expression of DNAJC3 mRNA] (PMID 19564919)
- [Methamphetamine co-treated with SCH 23390] results in decreased expression of DNASE1 mRNA (PMID 19564919)
- [Methamphetamine co-treated with SCH 23390] results in increased expression of DOK3 mRNA (PMID 19564919)
- 8-fluoro-12-(4-methylpiperazin-1-yl)-6H-(1)benzothieno(2,3-b)(1,5)benzodiazepine inhibits the reaction [SCH 23390 binds to DRD1 protein] (PMID 11927170)
- Aluminum inhibits the reaction [SCH 23390 binds to DRD1 protein] (PMID 9109525)
- boldine analog inhibits the reaction [SCH 23390 binds to DRD1 protein] (PMID 10785418)
- Cadmium inhibits the reaction [SCH 23390 binds to DRD1 protein] (PMID 9109525)
- Cocaine affects the reaction [SCH 23390 binds to DRD1 protein] (PMID 17161392)
- Copper inhibits the reaction [SCH 23390 binds to DRD1 protein] (PMID 9109525)
- Dopamine deficiency inhibits the reaction [SCH 23390 binds to DRD1 protein] (PMID 12813475)
- Gadolinium inhibits the reaction [SCH 23390 binds to DRD1 protein] (PMID 9109525)
- Glyphosate inhibits the reaction [SCH 23390 binds to DRD1 protein] (PMID 25522657)
- Lanthanum inhibits the reaction [SCH 23390 binds to DRD1 protein] (PMID 9109525)
- Methamphetamine inhibits the reaction [SCH 23390 binds to DRD1 protein] (PMID 2891082)
- Pilocarpine inhibits the reaction [SCH 23390 binds to DRD1 protein] (PMID 16137708)
- SCH 23390 binds to and results in decreased activity of DRD1 protein (PMID 12946566, 1418306, 1724532)
- [SCH 23390 binds to and results in decreased activity of DRD1 protein] inhibits the reaction [[2,3,4,5-Tetrahydro-7,8-dihydroxy-1-phenyl-1H-3-benzazepine binds to and results in increased activity of DRD1 protein] which results in increased susceptibility to ethyl acetate] (PMID 9537685)
- [SCH 23390 binds to and results in decreased activity of DRD1 protein] inhibits the reaction [Cocaine results in increased expression of FOS protein] (PMID 11421588)
- [SCH 23390 binds to and results in decreased activity of DRD1 protein] inhibits the reaction [Methamphetamine results in increased expression of DUSP1 mRNA] (PMID 11701771)
- [SCH 23390 binds to and results in decreased activity of DRD1 protein] inhibits the reaction [Methamphetamine results in increased expression of DUSP6 mRNA] (PMID 11701771)
- [SCH 23390 binds to and results in decreased activity of DRD1 protein] which results in decreased susceptibility to A 86929 (PMID 8997599)
- [SCH 23390 binds to and results in decreased activity of DRD1 protein] which results in decreased susceptibility to Amphetamine (PMID 19733155)
- [SCH 23390 binds to and results in decreased activity of DRD1 protein] which results in decreased susceptibility to Methamphetamine (PMID 19733155)
- [SCH 23390 binds to and results in decreased activity of DRD1 protein] which results in decreased susceptibility to Methylphenidate (PMID 11454915)
- [SCH 23390 binds to and results in decreased activity of DRD1 protein] which results in decreased susceptibility to Nicotine (PMID 1833784)
- SCH 23390 inhibits the reaction [2,3,4,5-Tetrahydro-7,8-dihydroxy-1-phenyl-1H-3-benzazepine binds to and results in increased activity of DRD1 protein] (PMID 15075630)
- SCH 23390 inhibits the reaction [A 86929 binds to and results in increased activity of DRD1 protein] (PMID 8558425)
- SCH 23390 inhibits the reaction [A 86929 promotes the reaction [DRD1 protein results in increased chemical synthesis of Cyclic AMP]] (PMID 8558425)
- SCH 23390 inhibits the reaction [Simvastatin promotes the reaction [SK&F 82958 analog results in increased activity of DRD1 protein]] (PMID 15711596)
- SCH 23390 inhibits the reaction [Simvastatin promotes the reaction [[SK&F 82958 analog results in increased activity of DRD1 protein] which results in increased abundance of Cyclic AMP]] (PMID 15711596)
- SCH 23390 inhibits the reaction [SK&F 82958 analog results in increased activity of DRD1 protein] (PMID 15711596)
- Zinc Acetate inhibits the reaction [SCH 23390 binds to DRD1 protein] (PMID 9109525)
- zinc chloride inhibits the reaction [SCH 23390 binds to DRD1 protein] (PMID 9109525)
- Zinc Sulfate inhibits the reaction [SCH 23390 binds to DRD1 protein] (PMID 9109525)
- [Methamphetamine co-treated with SCH 23390] results in increased expression of DUSP1 mRNA (PMID 19564919)
- [Methamphetamine co-treated with SCH 23390] results in increased expression of DUSP14 mRNA (PMID 19564919)
- [Methamphetamine co-treated with SCH 23390] results in decreased expression of EGFL7 mRNA (PMID 19564919)
- [Methamphetamine co-treated with SCH 23390] results in decreased expression of EGFLAM mRNA (PMID 19564919)
- SCH 23390 inhibits the reaction [Dextroamphetamine results in increased expression of EGR1 mRNA] (PMID 1347779)
- SCH 23390 inhibits the reaction [Methylphenidate results in increased expression of EGR1 mRNA] (PMID 16549270)
- SCH 23390 inhibits the reaction [[Reserpine co-treated with Levodopa] results in increased expression of EGR1 mRNA] (PMID 9890435)
- SCH 23390 inhibits the reaction [Reserpine promotes the reaction [Dextroamphetamine results in increased expression of EGR1 mRNA]] (PMID 1347779)
- [Methamphetamine co-treated with SCH 23390] results in increased expression of EGR4 mRNA (PMID 19564919)
- SCH 23390 inhibits the reaction [Cocaine results in increased expression of EIF2AK3 protein] (PMID 17303341)
- [Methamphetamine co-treated with SCH 23390] results in decreased expression of EPCAM mRNA (PMID 19564919)
- SCH 23390 inhibits the reaction [Cocaine results in increased expression of ERN1 protein] (PMID 17303341)
- [Methamphetamine co-treated with SCH 23390] results in increased expression of ERRFI1 mRNA (PMID 19564919)
- [Methamphetamine co-treated with SCH 23390] results in decreased expression of FAAH mRNA (PMID 19564919)
- [Methamphetamine co-treated with SCH 23390] results in increased expression of FGF4 mRNA (PMID 19564919)
- [Methamphetamine co-treated with SCH 23390] results in increased expression of FMO2 mRNA (PMID 19564919)
- [Methamphetamine co-treated with SCH 23390] results in increased expression of FOS mRNA (PMID 19564919)
- [Pilocarpine co-treated with SCH 23390] results in increased expression of FOS protein (PMID 8511714)
- SCH 23390 inhibits the reaction [A 68930 results in increased expression of FOS mRNA] (PMID 14960337)
- SCH 23390 inhibits the reaction [Amphetamine results in increased expression of FOS protein] (PMID 2118661, 8864302)
- SCH 23390 inhibits the reaction [Cocaine results in increased expression of FOS protein] (PMID 11172061, 11421588, 18822274)
- SCH 23390 inhibits the reaction [Dextroamphetamine results in increased expression of FOS mRNA] (PMID 12807422)
- SCH 23390 inhibits the reaction [dihydrexidine results in increased expression of FOS mRNA] (PMID 14960337)
- SCH 23390 inhibits the reaction [Cocaine results in increased expression of FOSB protein] (PMID 16674926, 18822274)
- SCH 23390 inhibits the reaction [Cocaine results in increased expression of FOSB protein alternative form] (PMID 16674926)
- [Methamphetamine co-treated with SCH 23390] results in increased expression of FTCD mRNA (PMID 19564919)
- [Methamphetamine co-treated with SCH 23390] results in increased expression of GABRR3 mRNA (PMID 19564919)
- [Methamphetamine co-treated with SCH 23390] results in increased expression of GADD45B mRNA (PMID 19564919)
- [Methamphetamine co-treated with SCH 23390] results in increased expression of GADD45G mRNA (PMID 19564919)
- [Methamphetamine co-treated with SCH 23390] results in decreased expression of GAS8 mRNA (PMID 19564919)
- [Methamphetamine co-treated with SCH 23390] results in increased expression of GDF15 mRNA (PMID 19564919)
- [Methamphetamine co-treated with SCH 23390] affects the expression of GEM mRNA (PMID 19564919)
- [Methamphetamine co-treated with SCH 23390] results in decreased expression of GFRA4 mRNA (PMID 19564919)
- [Methamphetamine co-treated with SCH 23390] results in decreased expression of GJA4 mRNA (PMID 19564919)
- [Methamphetamine co-treated with SCH 23390] results in decreased expression of GPR150 mRNA (PMID 19564919)
- [Methamphetamine co-treated with SCH 23390] results in increased expression of GPR4 mRNA (PMID 19564919)
- [Methamphetamine co-treated with SCH 23390] results in increased expression of GPR65 mRNA (PMID 19564919)
- [Methamphetamine co-treated with SCH 23390] results in decreased expression of GTSF2 mRNA (PMID 19564919)
- [Methamphetamine co-treated with SCH 23390] results in increased expression of H4C8 mRNA (PMID 19564919)
- [Methamphetamine co-treated with SCH 23390] results in decreased expression of HCRT mRNA (PMID 19564919)
- [Methamphetamine co-treated with SCH 23390] results in increased expression of HERPUD1 mRNA (PMID 19564919)
- SCH 23390 inhibits the reaction [Methamphetamine results in increased expression of HERPUD1 mRNA] (PMID 19564919)
- [Methamphetamine co-treated with SCH 23390] results in decreased expression of HES5 mRNA (PMID 19564919)
- [Methamphetamine co-treated with SCH 23390] results in increased expression of HMGA1 mRNA (PMID 19564919)
- [Methamphetamine co-treated with SCH 23390] results in increased expression of HMOX1 mRNA (PMID 19564919)
- SCH 23390 inhibits the reaction [Methamphetamine results in increased expression of HMOX1 mRNA] (PMID 19564919)
- SCH 23390 inhibits the reaction [Methamphetamine results in increased expression of HMOX1 protein] (PMID 19564919)
- SCH 23390 inhibits the reaction [Methylphenidate results in increased expression of HOMER1 mRNA] (PMID 16549270)
- [Methamphetamine co-treated with SCH 23390] results in decreased expression of HRC mRNA (PMID 19564919)
- [Methamphetamine co-treated with SCH 23390] results in decreased expression of HSF2BP mRNA (PMID 19564919)
- SCH 23390 inhibits the reaction [Methamphetamine results in decreased expression of HSPA12B mRNA] (PMID 19564919)
- [Methamphetamine co-treated with SCH 23390] results in increased expression of HSPA5 mRNA (PMID 19564919)
- SCH 23390 inhibits the reaction [Cocaine results in increased expression of HSPA5 protein] (PMID 17303341)
- SCH 23390 inhibits the reaction [Methamphetamine results in increased expression of HSPA5 mRNA] (PMID 19564919)
- [Methamphetamine co-treated with SCH 23390] results in increased expression of HSPB1 mRNA (PMID 19564919)
- SCH 23390 inhibits the reaction [Methamphetamine results in increased expression of HSPB1 mRNA] (PMID 19564919)
- SCH 23390 inhibits the reaction [Methamphetamine results in increased expression of HSPB8 mRNA] (PMID 19564919)
- [Methamphetamine co-treated with SCH 23390] results in increased expression of HYCC2 mRNA (PMID 19564919)
- [Methamphetamine co-treated with SCH 23390] results in decreased expression of ICAM2 mRNA (PMID 19564919)
